nonanoyl-CoA + L-phenylalanine = N-(nonanoyl)-L-phenylalanine + CoA + H(+)
Rhea reaction RHEA:88427

Participants:
- nonanoyl-CoA [nonanoyl-CoA(4−)]: CHEBI:76291; formula C30H48N7O17P3S, charge -4; SMILES CCCCCCCCC(=O)SCCNC(=O)CCNC(=O)[C@H](O)C(C)(C)COP(=O)([O-])OP(=O)([O-])OC[C@H]1O[C@@H](n2cnc3c(N)ncnc32)[C@H](O)[C@@H]1OP(=O)([O-])[O-]
- L-phenylalanine [L-phenylalanine zwitterion]: CHEBI:58095; formula C9H11NO2, charge 0; SMILES [NH3+][C@@H](Cc1ccccc1)C(=O)[O-]
- N-(nonanoyl)-L-phenylalanine [N-(nonanoyl)-L-phenylalanine(1-)]: CHEBI:747644; formula C18H26NO3, charge -1
- CoA [coenzyme A(4−)]: CHEBI:57287; formula C21H32N7O16P3S, charge -4; SMILES CC(C)(COP(=O)([O-])OP(=O)([O-])OC[C@H]1O[C@@H](n2cnc3c(N)ncnc32)[C@H](O)[C@@H]1OP(=O)([O-])[O-])[C@@H](O)C(=O)NCCC(=O)NCCS
- H(+) [hydron]: CHEBI:15378; formula H, charge 1; SMILES [H+]
Status: approved, chemically balanced.
Specific form of: a fatty acyl-CoA + L-phenylalanine = an N-acyl-L-phenylalanine + CoA + H(+) (RHEA:88239)

Literature: PMID:34099916
